Candidate Homo sapiens genes, from OCR of the figure and alias matching: UVRAG, ATG12, ATG7, ATG10, ATG3, ATG5, LAP, IL4, IL13, IFNG, HIF1A, STAT6, IL18, IL6, IL10
Candidate Mus musculus genes, from OCR of the figure and alias matching: Fcr, Uvrag, Atg12, Atg7, Atg10, Atg3, Atg5, Il4, Il13, Ifng, ap, Hif1a, Stat6, Il18, Il6, Il10

Caption: a) Schematic representation of molecular mechanisms regulating LC3-associated phagocytosis. Engagement of an extracellular receptor (such as TLR, FcR, or PtdSer-R) by its ligand during phagocytosis recruits members of the autophagy machinery to the ligand-containing vesicle. b) Schematic representation of classical metabolic activation (“M1”) of macrophages. Induced by a combination of microbial components, such as LPS and IFN-γ, M1 macrophages utilize aerobic glycolysis and the pentose phosphate pathway (PPP) to produce nitric oxide (NO), reactive oxygen species (ROS), and pro-inflammatory cytokines to mount an effective response against highly proliferative intracellular pathogens. c) Schematic representation of alternative metabolic activation (“M2”) of macrophages. Triggered by type 2 cytokines, such as IL-4 ad IL-13, the M2 phenotype is considered anti-inflammatory attenuates excessive inflammation, promotes tissue repair, and provides allergic and anti-parasitic responses.
Paper: The relationship between metabolism and the autophagy machinery during the innate immune response. Jennifer Martinez, et al. Cell Metab. ;17(6):895-900. PMC3696504, F1
Pathway figure: Relationship between metabolism and the autophagy machinery during the innate immune response
